Caption: Possible biosynthesis and metabolic pathway of n-3 LC-PUFA. Thick arrows represent the conventional pathway; dotted lines with arrows represent presently accepted pathway (adapted from Park et al. [] and Sprecher []).
Paper: Enhancing Omega-3 Long-Chain Polyunsaturated Fatty Acid Content of Dairy-Derived Foods for Human Consumption. Quang V. Nguyen, et al. Nutrients. 2019 Apr;11(4):743. PMC6520953, F1
Pathway figure: Possible biosynthesis and metabolic pathway of n-3 LC-PUFA
